# Ehlers-Danlos syndrome musculocontractural type
KEGG disease H02246
Category: Congenital malformation

Ehlers-Danlos syndrome musculocontractural type (EDSMC) is an autosomal recessive disorder characterized by connective tissue fragility, craniofacial abnormalities, congenital contractures, and developmental anomalies. EDSMC is caused by mutations in CHST14, encoding dermatan 4-O-sulfotransferase-1 (D4ST1). Recently, mutations in DSE, encoding dermatan sulfate epimerase-1, have been identified in a child with EDSMC features.

[Genes]
* (EDSMC1) CHST14 (carbohydrate sulfotransferase 14)
* (EDSMC2) DSE (dermatan sulfate epimerase)

[Pathways]
* Glycosaminoglycan biosynthesis - chondroitin sulfate / dermatan sulfate (hsa00532)

[Networks]
* Glycosaminoglycan biosynthesis (nt06029)

[Parent group]
* Ehlers-Danlos syndrome

[Classification]
* Human diseases in ICD-11 classification > 20 Developmental anomalies > Multiple developmental anomalies or syndromes > LD28  Syndromes with connective tissue involvement as a major feature
* Pathway-based classification of diseases > Glycan/glycoprotein metabolism > nt06029  Glycosaminoglycan biosynthesis

[Cross-references]
* ICD-11: LD28.1Y
* MeSH: C000600608
* OMIM: 601776 615539

[References]
* Syx D et al. Genetic heterogeneity and clinical variability in musculocontractural Ehlers-Danlos syndrome caused by impaired dermatan sulfate biosynthesis. Hum Mutat 36:535-47 (2015) doi:10.1002/humu.22774
* Malfait F et al. Musculocontractural Ehlers-Danlos Syndrome (former EDS type VIB) and adducted thumb clubfoot syndrome (ATCS) represent a single clinical entity caused by mutations in the dermatan-4-sulfotransferase 1 encoding CHST14 gene. Hum Mutat 31:1233-9 (2010) PMID:20842734 [CHST14]
* Muller T et al. Loss of dermatan sulfate epimerase (DSE) function results in musculocontractural Ehlers-Danlos syndrome. Hum Mol Genet 22:3761-72 (2013) PMID:23704329 [DSE]
